# class o2 tetrapod specific odorant odorant odorant family 12
Organism: Homo sapiens
Source: GPCRdb, functional category of intercellular communication
Parent category: receptor

Members (3):
1. OR12D1, OR12D2, OR12D3